Curated chemical-gene interactions, Comparative Toxicogenomics Database
Organism: Homarus gammarus

The compound affects the expression of mRNA:
- ABCC4, CAT, CHI3L1, CHS1, CTBS, CYP3A, CYP6A2, DIB, ECR, GPX3, HSP70, ITP, P53, SULT1B1 (PMID 26318677)

Compound: teflubenzuron (MeSH C052595)
